Variant: ABO A allele
KEGG variant 28v1, Homo sapiens
Type: 
Gene: ABO  histo-blood group ABO system transferase isoform B101

Variations:
- polymorphism; OmimVar: 110300

Networks:
- Blood group carbohydrate antigen biosynthesis (nt06035)

References:
- Yamamoto F et al. Molecular genetic basis of the histo-blood group ABO system. Nature 345:229-33 (1990) PMID:2333095
